Pathway figure: Graphical representation of the gp130/JAK/STAT pathway
Paper: Narrative-based computational modelling of the Gp130/JAK/STAT signalling pathway. Maria Luisa Guerriero, et al. BMC Syst Biol. 2009;3:40-40. PMC2678071, F1
Automatic matches of the figure's words to Homo sapiens gene names (unchecked): LIF, LIFR, SOCS3, OSM

Caption: Graphical representation of the gp130/JAK/STAT pathway. Solid arrows represent biochemical reactions, dotted arrows represent transports, and dashed arrows represent syntheses. In the insert the different types of receptor complexes are shown.
